A glycan

## Properties
  Mass: 765.7 (PP-Und)
  Composition: (FucNAc4N)1 (GalNAc)1 (Glc)1 (Rib-ol)1 (P)1 (PP-Und)1

## Pathways
  Teichoic acid biosynthesis (map00552)

The glycan described above: (FucNAc4N)1 (GalNAc)1 (Glc)1 (Rib-ol)1 (P)1 (PP-Und)1
KEGG glycan G13198

## References
  Denapaite D et al. Biosynthesis of teichoic acids in Streptococcus pneumoniae and closely related species: lessons from genomes. Microb Drug Resist 18:344-58 (2012) PMID:22432701
  Seo HS et al. A new model of pneumococcal lipoteichoic acid structure resolves biochemical, biosynthetic, and serologic inconsistencies of the current model. J Bacteriol 190:2379-87 (2008) PMID:18245291
  Hess N et al. Lipoteichoic acid deficiency permits normal growth but impairs virulence of Streptococcus pneumoniae. Nat Commun 8:2093 (2017) PMID:29233962
